Proposed phenylpropanoid and flavonoid biosynthetic pathway in bitter melon
Identification and Characterization of Phenylpropanoid Biosynthetic Genes and Their Accumulation in Bitter Melon (Momordica charantia). Do Manh Cuong, et al. Molecules. 2018 Feb;23(2):469. PMC6016960, F1

Proposed phenylpropanoid and flavonoid biosynthetic pathway in bitter melon. The red color denotes the phenylpropanoids and flavonoids measured in this study by HPLC analysis and the blue color indicates genes monitored via real time-PCR. PAL—phenylalanine ammonia-lyase; C4H—cinnamate 4-hydroxylase; C3H—coumarate 3-hydroxylase; COMT—caffeic acid 3-O-methyltransferase; 4CL—4-coumaroyl CoA ligase; CHS—chalcone synthase; CHI—chalcone isomerase; F3H—flavanone 3-hydroxylase; F3′H—flavonoid 3′-hydroxylase; FLS—flavonol synthase; DFR—dihydroflavonol-4 reductase; 3GT—flavonoid 3-O-glucosyltransferase.
